Regulation of PI3K signaling in T cell acute lymphoblastic leukemia: a novel PTEN/Ikaros/miR-26b mechanism reveals a critical targetable role for PIK3CD
Regulation of PI3K signaling in T cell acute lymphoblastic leukemia: a novel PTEN/Ikaros/miR-26b mechanism reveals a critical targetable role for PIK3CD. Tian Yuan, et al. Leukemia. 2017 Nov;31(11):2355-2364. PMC5986278, F7

miR-26b directly inhibits PIK3CD in the PI3K/AKT pathway and indirectly inhibits the Notch pathway. Both pathways regulate T-ALL cell growth. Tumor suppressor PTEN inhibits the PI3K pathway and alters the splice forms of Ikaros, thus regulating the miR-26b expression level as one of its important regulators in T-ALL.

Automatic matches of the figure's words to Homo sapiens gene names (unchecked): NOTCH4, PIK3R3, PIK3R5, NOTCH1, NOTCH2, PIK3R6, IKZF1, PIK3CB, PIK3CD, PIK3CG, AKT1, PTEN, NOTCH3, AKT3, PIK3R4, PIK3CA, AKT2
